BAR1
Saccharomyces cerevisiae S288C, Gene Ontology annotations (SGD)

Regulator gene: S000001277, aspartyl protease BAR1

Targets (1):
- MF(ALPHA)1 (S000006108), Mf(Alpha)1p: target of aspartic-type endopeptidase activity, direct assay, PMID 9249020
